Multistep activation of the Helicobacter pylori effector CagA
Multistep activation of the Helicobacter pylori effector CagA . Anne Müller. J Clin Invest. 2012 Apr 2;122(4):1192-1195. PMC3314475, F2

Src family kinases become activated between 30 and 90 minutes after infection and exclusively phosphorylate the tyrosine residue of an EPIYA motif surrounded by C segment sequences. SHP-2 is known to bind to EPIYA-CPY. EPIYA-CPY CagA becomes a substrate for Abl family kinases at 90–180 minutes after infection; c-Abl is in principle capable of phosphorylating tyrosine residues in EPIYA motifs located in either A, B, or C segments, but never phosphorylates more than 2 residues per molecule (preferentially A and C). Triple-phosphorylated CagA is not detectable in infected cells. CagAPY interactors such as CSK and PI3K bind to EPIYA-APY and EPIYA-BPY motifs. Double-phosphorylated EPIYA-ACPY CagA triggers the activation of several downstream signaling pathways; the Ras-Raf-MEK pathway is shown representatively. The biological and cell morphological consequences of CagA phosphorylation are cell elongation and increased cell motility. Single-phosphorylated EPIYA-CPY CagA or double-phosphorylated EPIYA-BCPY CagA do not efficiently induce Ras-Raf-MEK signaling. In East Asian CagA variants, EPIYA-D functionally replaces EPIYA-C as the initial motif to be phosphorylated by c-Src (not shown).
